H3 (histone H3)
Signalling relations curated in SPIKE. Organism: Homo sapiens.
Histones are basic nuclear proteins that are responsible for the nucleosome structure of the chromosomal fiber in eukaryotes. This structure consists of approximately 146 bp of DNA wrapped around a nucleosome, an octamer composed of pairs of each of the four core histones (H2A, H2B, H3, and H4). 

- Family with members: H3C14, H3C1, H3C2, H3C3, H2AC7, H3C6, H3C7, H3C8, H3C10, H3C11, H3C12, H3-3A, H3-3B, H3C15, H3C13
- Member of: Histone-Core (complex)
- Upstream: KAT2B activates (+) H3 by acetylation, acting on H3C7 [Lim 2005, PMID 16096646]
- Upstream: KAT7 activates (+) H3 by acetylation, acting on H3C7 [Allis 2007, PMID 18022353]
- Upstream: GTF3C4 activates (+) H3 by acetylation, acting on H3C7 [Allis 2007, PMID 18022353]
- Upstream: ELP3 regulates (effect not stated) H3 by acetylation, acting on H3C7 [Allis 2007, PMID 18022353]
- Upstream: NCOA1 activates (+) H3 by acetylation, acting on H3C7 [Allis 2007, PMID 18022353]
- Upstream: NCOA3 activates (+) H3 by acetylation, acting on H3C7 [Allis 2007, PMID 18022353]
- Upstream: NCOA2 activates (+) H3 by acetylation, acting on H3C7 [Allis 2007, PMID 18022353]
- Upstream: KDM3B regulates (effect not stated) H3 by demethylation, acting on H3C7 [Allis 2007, PMID 18022353]
- Upstream: KDM3A activates (+) H3 by demethylation, acting on H3C7 [Allis 2007, PMID 18022353]
- Upstream: CLOCK activates (+) H3 by acetylation, acting on H3C7 [Allis 2007, PMID 18022353]
- Upstream: KDM4D regulates (effect not stated) H3 by mrna stability, acting on H3C7 [Allis 2007, PMID 18022353]
- Upstream: KDM4C regulates (effect not stated) H3 by mrna stability, acting on H3C7 [Allis 2007, PMID 18022353]
- Upstream: KDM4B inhibits (-) H3 by demethylation, acting on H3C7 [Allis 2007, PMID 18022353]
- Upstream: KMT2D activates (+) H3 by methylation, acting on H3C7. H3K4 methylation [Robert 2009, PMID 19219072]
- Upstream: CARM1 activates (+) H3 by methylation, acting on H3C7 [Bauer 2002, PMID 11751582]
- Upstream: SETD2 activates (+) H3 by methylation, acting on H3C7 [Allis 2007, PMID 18022353]
- Upstream: NSD1 regulates (effect not stated) H3 by methylation, acting on H3C7 [Allis 2007, PMID 18022353]
- Upstream: SMYD2 activates (+) H3 by methylation, acting on H3C7 [Abu-Farha 2008, PMID 18065756]
- Upstream: SETDB2 inhibits (-) H3 by mrna stability, acting on H3C7 [Xu 2010, PMID 20133783]
- Upstream: KMT2B activates (+) H3 by mrna stability, acting on H3C7 [Allis 2007, PMID 18022353]
- Upstream: KMT2E activates (+) H3 by mrna stability, acting on H3C7 [Allis 2007, PMID 18022353]
- Upstream: SETD7 activates (+) H3 by methylation, acting on H3C7 [Allis 2007, PMID 18022353]
- Upstream: PRDM2 inhibits (-) H3 by methylation, acting on H3C7 [Allis 2007, PMID 18022353]
- Upstream: DOT1L activates (+) H3 by methylation, acting on H3C7 [Allis 2007, PMID 18022353] [Feng 2002, PMID 12123582]
- Upstream: PRKACA activates (+) H3 by phosphorylation, acting on H3C7 [DeManno 1999, PMID 9892015]
- Upstream: KDM5D inhibits (-) H3 by demethylation, acting on H3C7 [Shi 2007, PMID 17909537]
- Upstream: MLL1/2-COMPASS activates (+) H3 by methylation, acting on H3C7 [Simon 2009, PMID 19738629]
- Upstream: MLL3/4-COMPASS activates (+) H3 by methylation, acting on H3C7 [Simon 2009, PMID 19738629]
- Upstream: KDM5B inhibits (-) H3 by demethylation, acting on H3C7 [Shi 2007, PMID 17909537]
- Upstream: KDM5C inhibits (-) H3 by demethylation, acting on H3C7 [Shi 2007, PMID 17909537]
- Upstream: ASH1L activates (+) H3 by phosphorylation, acting on H3C7 [Olsen 2010, PMID 20068231]
- Upstream: KDM5A inhibits (-) H3 by demethylation, acting on H3C7 [Pasini 2008, PMID 18483221]
- Upstream: EP300 activates (+) H3 by acetylation, acting on H3C7. Promote the histone h3k9 and h3k18 acetylation, relaxation, and activations of the nearby promoter (in this case of Ferritin). [Sakamoto 2009, PMID 19158375] [Vempati 2010, PMID 20587414] [Das 2009, PMID 19270680]
- Upstream: HDAC2 inhibits (-) H3 by mrna stability, acting on H3C7 [Wyrick 2009, PMID 18675384]
- Upstream: CTSL regulates (effect not stated) H3 by proteolytic processing, acting on H3C7 [Duncan 2008, PMID 18957203]
- Upstream: DDB1-2-CUL4A activates (+) H3 by ubiquitination, acting on H3C7 [Wang 2006, PMID 16678110]
- Upstream: PRMT5 activates (+) H3 by methylation, acting on H3C7 [Wu 2010, PMID 20084102]
- Upstream: KAT5 activates (+) H3 by acetylation, acting on H3C7 [Kimura 1998, PMID 10096020]
- Upstream: CREBBP activates (+) H3 by acetylation, acting on H3C7 [Berndsen 2008, PMID 19056256]
- Upstream: EHMT2 inhibits (-) H3 by methylation, acting on H3C7 [Chen 2009, PMID 19690169]
- Upstream: EHMT1 inhibits (-) H3 by methylation, acting on H3C7 [Shirato 2009, PMID 19010785]
- Upstream: SETDB1 inhibits (-) H3 by methylation, acting on H3C7 [Yang 2002, PMID 11791185] [schultz d 2002, PMID 11959841]
- Upstream: KAT6A activates (+) H3 by acetylation, acting on H3C7 [Berndsen 2008, PMID 19056256]
- Upstream: KDM6A activates (+) H3 by demethylation, acting on H3C7 [Wang 2010, PMID 20123895]
- Upstream: KDM6B activates (+) H3 by demethylation, acting on H3C7 [Wang 2010, PMID 20123895]
- Upstream: KDM1A activates (+) H3 by demethylation, acting on H3C7 [Cheng 2010, PMID 20210320]
- Upstream: PHF8 activates (+) H3 by demethylation, acting on H3C7 [Cheng 2010, PMID 20210320]
- Upstream: SETD1A activates (+) H3 by methylation, acting on H3C7 [Nguyen 2008, PMID 18765639]
- Upstream: SETD1B activates (+) H3 by methylation, acting on H3C7 [Cheng 2010, PMID 20210320] [Ciofi 1993, PMID 8680430]
- Upstream: KMT2A activates (+) H3 by demethylation, acting on H3C7 [Cheng 2010, PMID 20210320]
- Upstream: PRMT6 inhibits (-) H3 by methylation, acting on H3C7. H3R2 methylation [Iberg 2008, PMID 18077460] [Guccione 2007, PMID 17898714]
- Upstream: PRC2 inhibits (-) H3 by methylation, acting on H3C7. Methylation of H3 lysine 27 [Shen 2008, PMID 19026780]
- Upstream: SIRT6 inhibits (-) H3 by deacetylation, acting on H3C7. Indirect inhibition of the nearby promoters/transcription factors NfKB activity, [Salminen 2009, PMID 19408108]
- Upstream: JAK2 activates (+) H3 by phosphorylation, acting on H3C7 [Dawson 2009, PMID 19783980]
- Upstream: CHUK regulates (effect not stated) H3 by phosphorylation, acting on H3C7 [Reynaert 2006, PMID 16916935]
- Upstream: KAT2A regulates (effect not stated) H3 by acetylation, acting on H3C7 [Tjeertes 2009, PMID 19407812]
- Upstream: SIRT6 activates (+) H3 by deacetylation, acting on H3C7 [Mostoslavsky 2006, PMID 16439206] [Michishita 2008, PMID 18337721]
- Upstream: PCAF activates (+) H3 by acetylation, acting on H3C7 [Herrera 2000, PMID 10777601]
- Upstream: RPS6KA4 activates (+) H3 by phosphorylation, acting on H3C7 [Soloaga 2003, PMID 12773393]
- Upstream: CHEK1 inhibits (-) H3 by phosphorylation, acting on H3C7 [Yang 2008, PMID 18451105] [Dai 2010, PMID 20068082] [Shimada 2008, PMID 18243098]
- Upstream: RPS6KA3 activates (+) H3 by phosphorylation, acting on H3C7 [Sassone-Corsi 1999, PMID 10436156]
- Upstream: RPS6KA5 activates (+) H3 by dephosphorylation, acting on H3C7 [Thomson 1999, PMID 10469656]
- Upstream: KDM1B inhibits (-) H3 by demethylation, acting on H3C7 [Karytinos 2009, PMID 19407342]
- Upstream: SIRT2 inhibits (-) H3 by deacetylation, acting on H3C7 [Das 2009, PMID 19270680]
- Upstream: SIRT1 inhibits (-) H3 by deacetylation, acting on H3C7 [Das 2009, PMID 19270680]
- Upstream: KDM1A inhibits (-) H3 by demethylation, acting on H3C7 [Forneris 2008, PMID 18343668]
- Upstream: ASF1A activates (+) H3 by physical interaction, acting on H3C7 [Tyler 2002, PMID 11985607]
- Upstream: ASF1B activates (+) H3 by physical interaction, acting on H3C7 [Tyler 2002, PMID 11985607]
- Upstream: PARP1 activates (+) H3, acting on H3C7 [Althaus 1992, PMID 1429884]
- Upstream: HDAC3 inhibits (-) H3 by deacetylation, acting on H3C7 [Villanueva 2006, PMID 16865259] [Goodarzi 2009, PMID 19442252]
- Upstream: SUV39H2 inhibits (-) H3 by methylation, acting on H3C7 [Goodarzi 2009, PMID 19442252]
- Upstream: EZH2 inhibits (-) H3 by methylation, acting on H3C7 [Cao 2004, PMID 15196462] [Allis 2007, PMID 18022353]
- Upstream: AURKB inhibits (-) H3 by phosphorylation, acting on H3C7 [Fischle 2005, PMID 16222246] [Ota 2002, PMID 12234980]
- Upstream: SUV39H1 inhibits (-) H3 by methylation, acting on H3C7 [Goodarzi 2009, PMID 19442252]
- Upstream: STAGA activates (+) H3 by acetylation, acting on H3C7 [Martinez 2001, PMID 11564863]
- Upstream: PADI4 inhibits (-) H3, acting on H3C7. Peptidyl arginine deiminase 4 (PADI4) specifically deiminates, arginine residues R2, R8, R17, and R26 in the H3 tail. [Cuthbert 2004, PMID 15339660]
- Downstream: H3 activates (+) SWI/SNF by mrna stability, acting on PBRM1. Acetylation of H3 in the vicinity of h2afx-gamma [Lee 2010, PMID 20224553]
- Downstream: H3 activates (+) DNMT3 by physical interaction, acting on DNMT3L [Cheng 2010, PMID 20210320]
- Downstream: H3 activates (+) PRC1 by physical interaction, acting on CBX7. specific binding of the chromodomain proteins of the PRC1 complex to H3K27me3 [Pasini 2010, PMID 20385584]
- Downstream: H3 activates (+) TP53BP1 by physical interaction [Shiloh 2006, PMID 16774833]
- Downstream: H3 activates (+) CBX1 by physical interaction [Goodarzi 2009, PMID 19442252]
- Interacts with: ING2 (CHIP) [PMID 18682256]; CBX5 [PMID 20210320]; CHAF1A (IP) [PMID 15664198]; BPTF [PMID 16728976]; UHRF1 (IP) [PMID 14993289]; DNMT3L [PMID 20210320]